Organism: Homo sapiens

Steps, following the curated links (steps without a link are placed after those that make their inputs):

Reaction 1: Proline hydroxylases hydroxylate Polyprotein
Host collagen prolyl hydroxylases P4HA1 and P4HA2 cotranslationally catalyze the modification of several prolyl residues on DENV polyprotein to hydroxyproline. These modifications protect NS2B from aggregation and support proper polyprotein folding/stability. DENV additionally recruits the collagen-specific chaperone Hsp47/SERPINH1 and ER-resident prolyl isomerases FKBP10 and FKBP11 (Aviner et al., 2021).
Inputs: O2 [endoplasmic reticulum lumen] + 2OG [endoplasmic reticulum lumen] + Nascent polyprotein (Unknown) [endoplasmic reticulum membrane]
Outputs: unfolded HyPro-Polyprotein (Unknown) [endoplasmic reticulum membrane] + SUCCA [endoplasmic reticulum lumen] + CO2 [endoplasmic reticulum lumen]
Catalyst: Prolyl 4-hydroxylases [endoplasmic reticulum lumen], peptidyl-proline 4-dioxygenase activity
Where:
  2OG = 2-oxoglutarate(2-)
  unfolded HyPro-Polyprotein (Unknown): with (2S,4R)-4-hydroxyproline at 1348, (2S,4R)-4-hydroxyproline at 1376
  SUCCA = succinate(2-)
  Prolyl 4-hydroxylases = complex of VitC, 2 P4HB, 2 Prolyl 4-hydroxylase alpha subunits, 2 Fe2+
  VitC = L-ascorbic acid
  Prolyl 4-hydroxylase alpha subunits = any of P4HA1, P4HA2, P4HA3
PMID: 34408324
Follows, from another pathway: Nascent polyprotein starts folding in ER
Next: step 2

Reaction 2: HyPro-polyprotein folds
Folding of the Dengue virus polyprotein involves the Hsp70-domain protein HSPA5 (aka GRp78, BiP) and, as co-chaperones, the J-domain proteins DNAJB11, DNAJC3 and DNAJC10 and nucleotide exchange cofactor HYOU1 (Taguwa et al., 2015; Aviner et al., 2021; Denolly et al., 2023). We show glycosylation after folding and cleavage.
Inputs: unfolded HyPro-Polyprotein (Unknown)
Outputs: folded HyPro-Polyprotein (Unknown)
Location: endoplasmic reticulum membrane
Positive regulators: HSPA5 [endoplasmic reticulum lumen] | DNAJB11 [endoplasmic reticulum lumen] | DNAJC10 [endoplasmic reticulum lumen] | p-DNAJC3 [endoplasmic reticulum lumen] | HYOU1 [endoplasmic reticulum lumen]
Where:
  folded HyPro-Polyprotein (Unknown): with (2S,4R)-4-hydroxyproline at 1348, (2S,4R)-4-hydroxyproline at 1376
  p-DNAJC3: with phosphorylated residue
PMID: 37702492, 26582131, 34408324
Next: step 3, step 4

Reaction 3: Dengue polyprotein cis-auto-cleaves
The NS3 peptidase domain of the folded Dengue virus polyprotein, together with the upstream NS2B cofactor, can process the polyprotein "in cis" through autolytic cleavage. This has been demonstrated by cis-processing of DENV-2 polyprotein constructs at sites including NS2A/NS2B and NS2B/NS3 in vitro (Preugschat et al., 1990), and through cis autolytic cleavage at the NS2B/NS3 junction by recombinant Dengue virus (DENV-2, DENV-4) NS2B-NS3 proteins (Bera et al., 2007). Such NS3-mediated processing of DENV-2 polyprotein constructs results in the production of the C-prM-E-NS1-NS2A fragment, NS2B, and the NS345 fragment (Preugschat & Strauss, 1991). The ability of recombinant DENV-2 NS2B-NS3 to perform cis autolytic cleavage at the NS2B/NS3 junction contributes to forming NS2B and the NS3-containing fragment (Bera et al., 2007), and this enzyme can also cleave peptide substrates representing the NS2A/NS2B and NS2B/NS3 junctions (Shiryaev et al., 2007).
Inputs: folded HyPro-Polyprotein (Unknown) [endoplasmic reticulum membrane] + 2 H2O [endoplasmic reticulum lumen]
Outputs: NS345 (Unknown) [endoplasmic reticulum membrane] + NS2B (Unknown) [endoplasmic reticulum membrane] + C-prM-E-NS12A (Unknown) [endoplasmic reticulum membrane]
Catalyst: folded HyPro-Polyprotein (Unknown) [endoplasmic reticulum membrane], serine-type endopeptidase activity (EC 3.4.21.-)
Where:
  NS2B (Unknown): with (2S,4R)-4-hydroxyproline at 1348, (2S,4R)-4-hydroxyproline at 1376
PMID: 17067286, 17337448, 1683727, 2143543, 7941319
Next: step 5, step 6, step 9, step 7, step 10
Leads on, in another pathway, to: Nonstructural proteins form the replication complex; NS2B binds CGAS

Reaction 4: NS2B3 cleaves polyprotein
NS2B:NS3 (NS2B3) peptidase cleaves the Dengue virus polyprotein, producing the C-prM-E-NS1-NS2A fragment, NS2B and the NS345 fragment ((Preugschat et al., 1990; Preugschat & Strauss, 1991, Bera et al., 2007; Shiryaev et al., 2007).
Bortezomib is a proteasome inhibitor drug, approved for the treatment of cancer. In studies by Ci et al. (2023) using human (HEK293T, HeLa, Huh-7) and hamster (BHK-21) cell lines with ZIKV (strain FSS13025) and DENV (strain DENV2_China_SZ_2015), Bortezomib was found to impair NS2B3 protease activity. It induces the ubiquitination and aggregation of NS3 protein via the ERAD pathway, leading to impaired NS3 protease function and thereby interfering with viral polyprotein cleavage (Ci et al., 2023).
Several approved compounds inhibit NS2B3 activity in vitro. See the binding reaction for details.
Inputs: folded HyPro-Polyprotein (Unknown) [endoplasmic reticulum membrane] + 2 H2O [endoplasmic reticulum lumen]
Outputs: NS345 (Unknown) [endoplasmic reticulum membrane] + NS2B (Unknown) [endoplasmic reticulum membrane] + C-prM-E-NS12A (Unknown) [endoplasmic reticulum membrane]
Catalyst: NS2B3 [cytosol], serine-type endopeptidase activity (EC 3.4.21.-)
Inhibited by: NS2B3:Dengue protease inhibitor [cytosol] | bortezomib [cytosol]
Where:
  NS2B3 = complex of NS2B (Unknown), K27polyUb-NS3 (Unknown)
  K27polyUb-NS3 (Unknown): with ubiquitinylated lysine
  NS2B3:Dengue protease inhibitor = complex of NS2B3, Dengue protease inhibitor
  Dengue protease inhibitor = any of eltrombopag, methylthioninium(1+), niclosamide, nitazoxanide, temoporfin, pyrimethamine, montelukast
  eltrombopag = eltrombopag [Guide to Pharmacology:6961]
  methylthioninium(1+) = methylene blue [PubChem Compound:4139]
  niclosamide = niclosamide [Guide to Pharmacology:8494]
  nitazoxanide = nitazoxanide [PubChem Compound:41684]
  temoporfin = temoporfin [PubChem Compound:60751]
  pyrimethamine = pyrimethamine [Guide to Pharmacology:4800]
  montelukast = montelukast [Guide to Pharmacology:3340]
  bortezomib = bortezomib [Guide to Pharmacology:6391]
PMID: 17067286, 17337448, 36351431, 1683727, 2143543
Next: step 5, step 6, step 9, step 7, step 10
Leads on, in another pathway, to: Nonstructural proteins form the replication complex; NS2B binds CGAS

Reaction 5: NS2B binds to NS345
Peptidase activity of the Dengue virus NS345 fragment in presence of NS2B, but not alone, implies the fragment binds the NS2B protein (Cahour et al., 1991; Zhang et al., 1992).
Inputs: NS345 (Unknown) + NS2B (Unknown)
Outputs: NS345:NS2B
Location: endoplasmic reticulum membrane
Where:
  NS345:NS2B = complex of NS345 (Unknown), NS2B (Unknown)
PMID: 1531368, 1433530
Next: step 6, step 7

Reaction 6: NS345:NS2B cleaves NS345
Dengue virus NS345 fragment (NS3-NS4A-NS4B-NS5), in complex with the NS2B protein, cleaves another copy of itself ("in trans") in monkey kidney (CV-1) cells, producing NS3, the NS4A-NS4B fragment, and NS5. This result was gained from experiments with the Dengue serotype 2 New Guinea C (NGC) strain (Zhang et al., 1992).
Inputs: NS345 (Unknown) [endoplasmic reticulum membrane] + 2 H2O [cytosol]
Outputs: pre-NS5 (Unknown) [endoplasmic reticulum membrane] + NS3 (Unknown) [endoplasmic reticulum membrane] + NS4AB (Unknown) [endoplasmic reticulum membrane]
Catalyst: NS345:NS2B [endoplasmic reticulum membrane], serine-type endopeptidase activity (EC 3.4.21.-)
PMID: 1433530
Next: step 8, step 40, step 33, step 9, step 36, step 28
Leads on, in another pathway, to: NS3 binds NRBP1; NS3 binds PDCD6IP; NS3 binds RIPK1; NS3 binds FASN dimer; NS3 binds HSPA8; NS5 binds NS3

Reaction 7: ACOT2 cleaves NS345
Acyl-coenzyme A thioesterase 2 (ACOT2) promotes DENV replication (St Clair et al., 2022; Ma et al., 2023). Ma et al. (2023) further showed that this proviral effect involves ACOT2 hydrolyzing viral polyproteins derived from DENV-2 strain TSV01, with activity towards cleavage sites contained in NS4B/NS5.
Inputs: NS345 (Unknown) [endoplasmic reticulum membrane] + 2 H2O [cytosol]
Outputs: pre-NS5 (Unknown) [endoplasmic reticulum membrane] + NS3 (Unknown) [endoplasmic reticulum membrane] + NS4AB (Unknown) [endoplasmic reticulum membrane]
Catalyst: ACOT2 [cytosol], serine-type endopeptidase activity (EC 3.4.21.-)
PMID: 35215835, 38112462
Next: step 8, step 33, step 28

Reaction 8: NS3 is ubiquitinated
An unknown ubiquitin E3 ligase is involved in the K27-polyubiquitination of Dengue NS3 protein at unknown position(s?). This activity is inhibited by Sterol regulatory element-binding protein cleavage-activating protein (SCAP). Polyubiquitination of Dengue NS3 protein facilitates the binding of NS3 to NS2B (Liu et al., 2017).
Inputs: NS3 (Unknown) [endoplasmic reticulum membrane] + 3 K27-Ub [cytosol]
Outputs: K27polyUb-NS3 (Unknown) [endoplasmic reticulum membrane]
Catalyst: unknown E3 ligase [cytosol], ubiquitin protein ligase activity (EC 2.3.2.-)
Inhibited by: SCAP tetramer [endoplasmic reticulum membrane]
Where:
  K27-Ub = any of Ub-27-RPS27A(1-76), Ub-27-UBA52(1-76), Ub-27-UBB(1-76), Ub-103-UBB(77-152), Ub-179-UBB(153-228), Ub-27-UBC(1-76), Ub-103-UBC(77-152), Ub-179-UBC(153-228), Ub-255-UBC(229-304), Ub-331-UBC(305-380), Ub-407-UBC(381-456), Ub-483-UBC(457-532), Ub-559-UBC(533-608), Ub-635-UBC(609-684)
  Ub-27-RPS27A(1-76): with ubiquitinylated lysine at 27
  Ub-27-UBA52(1-76): with ubiquitinylated lysine at 27
  Ub-27-UBB(1-76): with ubiquitinylated lysine at 27
  Ub-103-UBB(77-152): with ubiquitinylated lysine at 103
  Ub-179-UBB(153-228): with ubiquitinylated lysine at 179
  Ub-27-UBC(1-76): with ubiquitinylated lysine at 27
  Ub-103-UBC(77-152): with ubiquitinylated lysine at 103
  Ub-179-UBC(153-228): with ubiquitinylated lysine at 179
  Ub-255-UBC(229-304): with ubiquitinylated lysine at 255
  Ub-331-UBC(305-380): with ubiquitinylated lysine at 331
  Ub-407-UBC(381-456): with ubiquitinylated lysine at 407
  Ub-483-UBC(457-532): with ubiquitinylated lysine at 483
  Ub-559-UBC(533-608): with ubiquitinylated lysine at 559
  Ub-635-UBC(609-684): with ubiquitinylated lysine at 635
  SCAP tetramer = complex of 4 SCAP
PMID: 28228593
Next: step 40, step 9, step 36

Reaction 9: NS2B binds NS3
Dengue virus proteins NS2B and NS3 bind non-covalently. The NS2B:NS3 protease complex (aka NS2B3) is essential in both the viral multiplication cycle and is implicated in disease pathogenesis (Falgout et al., 1991; Noble et al., 2012; reviewed in Nitsche et al., 2014; Leonel et al., 2018). While anchored to membranes, the catalytic domain of the NS2B3 complex, including the hydrophilic region of NS2B that acts as a cofactor, is oriented towards the cytosol where it encounters and processes its substrates (see, e.g., Wahaab et al., 2021). DENV-1 NS2B3, depending on the state of replication, can localize to the nucleus, however (Gandhi et al., 2023).
Inputs: NS2B (Unknown) [endoplasmic reticulum membrane] + K27polyUb-NS3 (Unknown) [endoplasmic reticulum membrane]
Outputs: NS2B3 [cytosol]
PMID: 35062249, 29147793, 37534186, 25268322, 2016768, 22031935
Next: step 39, step 38, step 33, step 4, step 24, step 10
Leads on, in another pathway, to: DENV protease NS2B3 binds STING; NS2B3 binds NFKBIA; NS2B3 cleaves FAM134B; NS2B3 binds IKBKE; NS2B3 binds NFKBIB

Reaction 10: NS2B3 cleaves C-prM-E-NS1-NS2A
The Dengue virus NS2B:NS3 (NS2B3) peptidase cleaves the C-prM-E-NS1-NS2A fragment, producing prepro-C. This reaction is inferred from results gained with Murray Valley Encephalitis Virus (MVEV) (Lobigs et al., 2010; reviewed in Roby et al., 2015).
Inputs: H2O [endoplasmic reticulum lumen] + C-prM-E-NS12A (Unknown) [endoplasmic reticulum membrane]
Outputs: prM-E-NS12A (Unknown) [endoplasmic reticulum membrane] + prepro-C (Unknown) [cytosol]
Catalyst: NS2B3 [cytosol], serine-type endopeptidase activity (EC 3.4.21.-)
PMID: 25711963, 20207389
Next: step 24, step 11

Reaction 11: Signalase cleaves prM-E-NS1-NS2A
The host cell's signal peptidase complex (SPC, SPCS), also known as signalase, cleaves the Dengue virus prM-E-NS1-NS2A fragment, producing pre-E, pre-prM and the NS1-NS2A fragment, which localize to the inner side of the ER membrane (Markoff et al., 1994; reviewed in Roby et al., 2015; see also Zhang et al., 2016). We inferred this result from experiments with the DENV-4 strain.
Inputs: 2 H2O [endoplasmic reticulum lumen] + prM-E-NS12A (Unknown) [endoplasmic reticulum membrane]
Outputs: NS12A (Unknown) [endoplasmic reticulum membrane] + pre-prM (Unknown) [endoplasmic reticulum membrane] + pre-E (Unknown) [endoplasmic reticulum membrane]
Catalyst: Signal Peptidase [endoplasmic reticulum membrane], serine-type endopeptidase activity (EC 3.4.21.-)
Where:
  Signal Peptidase = complex of SPCS2, SEC11A, SPCS1, SPCS3, SEC11C
PMID: 25711963, 7941319, 27383988
Next: step 20, step 12, step 22

Reaction 12: Unknown peptidase cleaves NS1-NS2A
An unknown endoplasmic reticulum (ER)-membrane-bound host peptidase cleaves the DENV-4 NS1-NS2A junction, producing NS1 and NS2A; this mechanism was supported by experiments using monkey CV-1 cells, human TK-143 cells, and in vitro assays with dog pancreas microsomes (Falgout et al., 1995; reviewed in Verhaegen & Vermeire, 2024). We are inferring the same process with DENV-2 proteins from these results.
Inputs: NS12A (Unknown) [endoplasmic reticulum membrane] + H2O [endoplasmic reticulum lumen]
Outputs: pre-NS1 (Unknown) [endoplasmic reticulum membrane] + NS2A (Unknown) [endoplasmic reticulum membrane]
Catalyst: unknown protease [endoplasmic reticulum membrane], serine-type endopeptidase activity (EC 3.4.21.-)
PMID: 7474145, 40295816
Next: step 13
Leads on, in another pathway, to: Nonstructural proteins form the replication complex

Reaction 13: Pre-NS1 folds and is N-glycosylated
Pre-NS1 protein, while being folded, is glycosylated at Asn-130 and Asn-207 (Asn-905 and Asn-982 in the polyprotein, respectively). This process involves the alpha-glucosidase activity of the oligosaccharyltransferase (OST) complex, which initially adds high-mannose precursor glycans to these sites, followed by α-glucosidase trimming. In mature secreted NS1, the glycan at Asn-130 is typically processed to a complex glycan type, while Asn-207 retains high-mannose glycans (Prior & Wright, 1994; Somnuke et al., 2011; Wang et al., 2019; Hafirassou et al., 2017; reviewed in Idris et al., 2016; Yap et al., 2017; Feng et al., 2022). The chaperone HSPA5 (GRP78) is required for folding of glycosylated NS1 (Songprakhon et al., 2018; Denolly et al., 2023). Other chaperones binding to NS1 include calnexin (CALX), calreticulin (CALR), and the protein disulfide isomerases 1 (P4HB, PDIA1), and 3 (PDIA3) (Hafirassou et al., 2017; Denolly et al., 2023).
Inputs: pre-NS1 (Unknown) [endoplasmic reticulum membrane] + 2 a nucleotide sugar [cytosol]
Outputs: 2 nucleoside 5'-diphosphate(3-) [cytosol] + 2 H+ [cytosol] + N-glycan NS1 (Unknown) [endoplasmic reticulum-Golgi intermediate compartment membrane]
Catalyst: OST complex [endoplasmic reticulum membrane], dolichyl-diphosphooligosaccharide-protein glycotransferase activity (EC 2.4.99.18)
Positive regulators: HSPA5 [endoplasmic reticulum lumen] | P4HB [endoplasmic reticulum lumen] | CANX [lumenal side of endoplasmic reticulum membrane] | CALR [endoplasmic reticulum lumen] | PDIA3 [endoplasmic reticulum lumen]
Where:
  a nucleotide sugar = nucleotide-sugar
  N-glycan NS1 (Unknown): with N4-glycosyl-L-asparagine at 905, N4-glycosyl-L-asparagine at 982
  OST complex = any of OST-A, OST-B
  OST-A = complex of OST-A Subcomplex II, OST Subcomplex III, RPN1:TMEM258
  OST-A Subcomplex II = complex of OSTC, STT3A, OST4
  OST Subcomplex III = complex of DDOST, Dad1, RPN2
  RPN1:TMEM258 = complex of TMEM258, RPN1
  OST-B = complex of OST-B Subcomplex II, OST Subcomplex III, RPN1:TMEM258
  OST-B Subcomplex II = complex of MAGT1,TUSC3, STT3B, OST4
  MAGT1,TUSC3 = any of MAGT1, TUSC3
PMID: 24877997, 21429549, 29845540, 8176380, 35436420, 33462580, 37702492, 29281836, 31356638, 30102148, 27068162, 28791003
Next: step 14

Reaction 14: NS1 forms a dimer lipoparticle
N-glycosylated NS1 protein forms homodimers; secreted NS1 also forms higher-order oligomeric lipoprotein particles (Winkler et al., 1988; Shu et al., 2022; Pan et al., 2024; reviewed in Carpio & Barrett, 2021).
Inputs: 25 NS1 lipoparticle lipid + 2 N-glycan NS1 (Unknown)
Outputs: NS1 dimer
Location: endoplasmic reticulum-Golgi intermediate compartment membrane
Where:
  NS1 lipoparticle lipid = any of CHEST, PL, TAGs
  CHEST = cholesteryl ester
  PL = phospholipid
  TAGs = triglyceride
  NS1 dimer = complex of 25 NS1 lipoparticle lipid, 2 N-glycan NS1 (Unknown)
PMID: 21518917, 34207516, 36347841, 2827377, 38691607
Next: step 15, step 19
Leads on, in another pathway, to: Nonstructural proteins form the replication complex; NS1 binds COG1; NS1 dimer is ubiquitinated

Reaction 15: NS1 dimer localizes to the cell membrane
In HEK-293T cells part of the NS1 dimer localizes to lipid rafts on the cell surface (Noisakran et al., 2008).
Inputs: NS1 dimer [endoplasmic reticulum-Golgi intermediate compartment membrane]
Outputs: NS1 dimer [plasma membrane]
PMID: 18796718
Next: step 18, step 16, step 17

Reaction 16: NS1 dimer associates with exosomes
DENV and ZIKV NS1 dimer is found on extracellular vesicles (EVs, exosomes) from human cell lines (Safadi et al., 2023). Safadi et al. (2023) provide evidence that secreted NS1 can bind to these vesicles in the extracellular region, however, an alternative pathway involving NS1 incorporation during intracellular exosome biogenesis cannot be fully excluded. We represent the former mechanism here.
Inputs: NS1 dimer [plasma membrane]
Outputs: NS1 dimer [extracellular exosome]
PMID: 36851578

Reaction 17: Secreted NS1 binds to HDL
After localizing to the cell membrane, NS1 exists as a hydrophobic dimer (Pryor & Wright, 1994; reviewed in Carpio & Barrett, 2021). Secreted NS1 forms complexes of NS1 dimers with HDL particles, through interaction with the ApoA1 component (Benfrid et al., 2022; Chew et al., 2024).
Inputs: spherical HDL [extracellular region] + 8 NS1 dimer [plasma membrane]
Outputs: NS1:HDL [extracellular region]
Where:
  spherical HDL = complex of 160 CHEST, 4 APOA1(25-267), 140 PL, 20 TAGs, 40 CHOL
  CHOL = cholesterol
  NS1:HDL = complex of spherical HDL, 8 NS1 dimer
PMID: 34207516, 8176380, 35607830, 38787378
Leads on, in another pathway, to: Secreted NS1 binds to other cell; NS1 binds MBL; NS1 binds C4A/B and C1S; NS1 binds CLU; NS1 binds C1QA; Secreted NS1 binds 10xCbxE-F2(44-622); NS1 binds VTN

Reaction 18: Domperidone binds NS1
Domperidone, an approved dopamine receptor antagonist, binds Dengue NS1 protein and reduces Dengue infection in immortalized hepatocyte-like cells by inhibiting viral RNA replication. All four Dengue serotypes were susceptible (Kaewjiw et al., 2025).
Inputs: R-33812 [extracellular region] + NS1 dimer [plasma membrane]
Outputs: NS1:domperidone [plasma membrane]
Where:
  R-33812 = domperidone [Guide to Pharmacology:965]
  NS1:domperidone = complex of R-33812, NS1 dimer
PMID: 39885306

Reaction 19: Soluble NS1 forms a hexamer (cytosol)
DENV NS1 does not have domains that strongly associate with membranes. Still, the NS1 dimer acts hydrophobic and associates with membranes and lipids. In membranes three NS1 dimers can assemble to form a soluble hexamer. It is unknown what triggers the oligomerization (Pryor & Wright, 1994; Flamand et al., 1999; Somnuke et al., 2011; Gutsche et al., 2011; Muller et al., 2012; Akey et al., 2014; Pan et al., 2024; reviewed in Carpio & Barrett, 2021). Specifically, the hexameric NS1 lipoparticle binds triglycerides, cholesteryl esters, and phospholipids, and its lipid moiety is similar to HDL cargo (Gutsche et al., 2011; Pan et al., 2024 for triglycerides).
Inputs: 3 NS1 dimer [endoplasmic reticulum-Golgi intermediate compartment membrane]
Outputs: NS1 hexamer lipoparticle [cytosol]
Where:
  NS1 hexamer lipoparticle = complex of 3 NS1 dimer
PMID: 21518917, 22238236, 34207516, 21429549, 8176380, 10364366, 24505133, 38691607
Leads on, in another pathway, to: NS1 binds RPL18; NS1 binds NEK2; NS1 binds TAO1; NS1 binds HNRNPH1

Reaction 20: E is N-glycosylated
DENV-2 E protein is known to be N-glycosylated at Asn-67 and Asn-153 (Asn-347 and Asn-433 of the polyprotein, respectively), a process requiring, among others, the oligosaccharyl transferase activity of the host OST complex, which has been identified as essential for DENV infection in previous CRISPR screens (Labeau et al., 2020; Shivaprasad et al., 2024). Glycosyl residues on DENV glycoproteins are highly heterogeneous. High mannose glycans are commonly found, with Man6GlcNAc2 being an example high mannose structure observed in DENV-2 derived from insect cells and in Vero cell-produced DENV vaccine candidates (Bryant et al., 2007; Hacker et al., 2009; Alen et al., 2012; Lei et al., 2015; Dubayle et al., 2015; reviewed in Idris et al., 2016; Yap et al., 2017; Carbaugh & Lazear, 2020; Feng et al., 2022). The dependence of prM, E, and NS1 folding and glycosylation on the dolichyl-phosphate mannosyltransferase complex (DPM1:DPM2:DPM3) has been shown directly; deficiency in this complex leads to abnormal glycosylation of these viral proteins (Labeau et al., 2020).
Inputs: 2 a nucleotide sugar [cytosol] + pre-E (Unknown) [endoplasmic reticulum membrane]
Outputs: 2 nucleoside 5'-diphosphate(3-) [cytosol] + 2xN4GlycoAsn-E (Unknown) [endoplasmic reticulum-Golgi intermediate compartment membrane] + 2 H+ [cytosol]
Catalyst: OST complex [endoplasmic reticulum membrane], dolichyl-diphosphooligosaccharide-protein glycotransferase activity (EC 2.4.99.18)
Positive regulators: DPM1:DPM2:DPM3 [endoplasmic reticulum membrane]
Where:
  2xN4GlycoAsn-E (Unknown): with N4-glycosyl-L-asparagine at 347, N4-glycosyl-L-asparagine at 433
  DPM1:DPM2:DPM3 = complex of DPM1, DPM3, DPM2
PMID: 25660649, 29845540, 31915280, 35436420, 26208004, 32161171, 27068162, 19494052, 38793607, 23124109, 28791003, 17543367
Next: step 21

Reaction 21: NMT1 myristoylates E
N-myristoyltransferase 1 (NMT1) binds to the Dengue virus (DENV) E protein, and NMT1 gene silencing significantly inhibits DENV replication in human dendritic cells; these findings by Suwanmanee et al. (2019), along with their in silico prediction of myristoylation sites on the E protein, suggest that NMT1 may myristoylate the DENV E protein. Kumar et al. (2021) reviewed that NMT1 activity is important for DENV replication, citing Suwanmanee et al. (2019), and noted that DENV proteins are known to undergo myristoylation.
Inputs: MYS-CoA [cytosol] + 2xN4GlycoAsn-E (Unknown) [endoplasmic reticulum-Golgi intermediate compartment membrane]
Outputs: N-glycan myristoyl-E (Unknown) [endoplasmic reticulum membrane] + CoA-SH [cytosol] + H+ [cytosol]
Catalyst: NMT1 [cytosol], myristoyltransferase activity (EC 2.3.1)
Where:
  MYS-CoA = myristoyl-CoA(4-)
  N-glycan myristoyl-E (Unknown): with N4-glycosyl-L-asparagine at 347, N4-glycosyl-L-asparagine at 433, N-myristoylglycine
  CoA-SH = coenzyme A(4-)
PMID: 30848105, 33396899
Next: step 23
Leads on, in another pathway, to: E binds TAL1

Reaction 22: pre-M is N-glycosylated
Dengue virus pre-prM is N-glycosylated at Asn-7, Asn-31, Asn-52, and Asn-69 (Asn-121, Asn-145, Asn-166 and Asn-183 of the polyprotein), requiring, among others, the oligosaccharyl transferase activity of the OST complex (Labeau et al., 2020). The exact structure of the glycan modification is unknown. Results come from experiments with strain FGA/89 of Dengue virus (serotype 1) (Courageot et al., 2000; reviewed in Idris et al., 2016; Yap et al., 2017; Feng et al., 2022). The dependence of prM and E folding and glycosylation on the dolichyl-phosphate mannosyltransferase complex (DPM1:DPM2:DPM3) has been shown directly (Labeau et al., 2020).
Inputs: pre-prM (Unknown) [endoplasmic reticulum membrane] + a nucleotide sugar [cytosol]
Outputs: nucleoside 5'-diphosphate(3-) [cytosol] + N4GlycoAsn-prM (Unknown) [endoplasmic reticulum-Golgi intermediate compartment membrane] + H+ [cytosol]
Catalyst: OST complex [endoplasmic reticulum membrane], dolichyl-diphosphooligosaccharide-protein glycotransferase activity (EC 2.4.99.18)
Positive regulators: DPM1:DPM2:DPM3 [endoplasmic reticulum membrane]
Where:
  N4GlycoAsn-prM (Unknown): with N4-glycosyl-L-asparagine at 121, N4-glycosyl-L-asparagine at 145, N4-glycosyl-L-asparagine at 166, N4-glycosyl-L-asparagine at 183
PMID: 29845540, 31915280, 35436420, 10590151, 27068162, 28791003
Next: step 23
Leads on, in another pathway, to: prM binds DYNLT1; prM binds IFIH1; Furin cleaves prM:E

Reaction 23: prM binds E
Dengue prM and E proteins form a heterodimer. Results from tick-borne encephalitis virus suggest that the maturation of prM and E is coordinated and that early interactions between the proteins are needed for complete folding of E but not for that of prM, suggesting that prM serves as a chaperone for the folding of E (Lorenz et al., 2002; reviewed in Yap et al., 2017; see also Li et al., 2008; Zheng et al., 2014). We inferred the same process in DENV-2 from these results.
Inputs: N4GlycoAsn-prM (Unknown) [endoplasmic reticulum-Golgi intermediate compartment membrane] + N-glycan myristoyl-E (Unknown) [endoplasmic reticulum membrane]
Outputs: prM:E [endoplasmic reticulum membrane]
Where:
  prM:E = complex of N4GlycoAsn-prM (Unknown), N-glycan myristoyl-E (Unknown)
PMID: 18369147, 11991976, 24846574, 28791003
Leads on, in another pathway, to: prM:E forms head-to-tail dimers

Reaction 24: NS2B3 cleaves prepro-C at the C-prM junction
Dengue virus NS2B:NS3 (NS2B3) peptidase cleaves prepro-C at the C-prM junction (Shiryaev et al., 2007).
Inputs: prepro-C (Unknown) + H2O
Outputs: C (Unknown) + Fragment (Unknown)
Location: cytosol
Catalyst: NS2B3, serine-type endopeptidase activity (EC 3.4.21.-)
PMID: 17067286
Next: step 25
Leads on, in another pathway, to: C binds EXOC1; C binds PEX19; C binds TRIM25

Reaction 25: C forms a dimer
Dengue capsid protein (C) from DENV-2 (Figueira-Mansur et al., 2019) and DENV-3 strain Philippines/H87/1956 (Pong et al., 2011), produced recombinantly in E. coli, forms a homodimer.
Inputs: 2 C (Unknown)
Outputs: C dimer
Location: cytosol
Where:
  C dimer = complex of 2 C (Unknown)
PMID: 30808916, 21771593
Next: step 26
Leads on, in another pathway, to: C dimer localizes to lipid droplets; Protein C coats dengue genomic +ssRNA

Reaction 26: C dimer localizes to nucleus
Dengue virus capsid protein (C) localizes to the nucleus in infected BHK-21 cells (Gabriel et al., 2020). While C is represented as a dimer in this reaction, its oligomerization state during transport is unknown. In the nucleus it interacts with host proteins like DAXX (Netsawang et al., 2010). The nucleolar localization of C occurs with all four serotypes of DENV (Tiwary & Cecilia, 2017, shown in BHK-21 cells). Importin-7 (IPO-7) has been shown to be required for this process in Huh7 cells (Itoh et al., 2024). While it is known that KPNB1 binds IPO-7 (Jäkel et al., 1999) the composition of the specific transport complex is unclear.
Metformin is a hypoglycemic drug approved for the treatment of type 2 diabetes and obesity. It inhibits nuclear import of Dengue C protein in vitro. The study involved DENV-2 and DENV-4 strains in human Huh-7 and monkey Vero cells. A mechanism related to changes in nuclear membrane/NPCs affecting passive transport was proposed (Puello-Nakayama et al., 2025).
Inputs: C dimer [cytosol]
Outputs: C dimer [nucleoplasm]
Positive regulators: IPO7 [nuclear envelope]
Inhibited by: metformin [cytosol]
Where:
  metformin = metformin [Guide to Pharmacology:4779]
PMID: 39146232, 32472078, 10228156, 27992765, 19944121, 40111383
Next: step 27
Leads on, in another pathway, to: C binds DAXX; C binds HNRNPK; C binds DDX3X; C binds histones

Reaction 27: C dimer gets exported from nucleus
Dengue virus capsid protein (C) is exported from the nucleus by an unknown mechanism (Sallaberry et al., 2021). While C is represented as a dimer in this reaction, its oligomerization state during transport is currently unknown.
Inputs: C dimer [nucleoplasm]
Outputs: C dimer [cytosol]
PMID: 34952906
Leads on, in another pathway, to: C dimer localizes to lipid droplets

Reaction 28: PKG phosphorylates NS5
NS5 from DENV-2 (strain U87411) is phosphorylated at Thr-449 (Thr-2940 of the polyprotein) in transfected human HEK293T cells; this specific threonine residue in bacterially-expressed recombinant NS5 is also a target for in vitro phosphorylation by activated bovine protein kinase G (Bhattacharya et al., 2009). We inferred the reaction catalyzed by human PKG from the bovine PKG activity.
Inputs: pre-NS5 (Unknown) [endoplasmic reticulum membrane] + ATP [cytosol]
Outputs: p-NS5 (Unknown) [endoplasmic reticulum membrane] + ADP [cytosol] + H+ [cytosol]
Catalyst: Activated cGMP-dependent protein kinase (PKGs) [cytosol], cGMP-dependent protein kinase activity (EC 2.7.11.12)
Where:
  p-NS5 (Unknown): with O-phospho-L-threonine at 2940
  Activated cGMP-dependent protein kinase (PKGs) = complex of cGKs, cGMP
  cGKs = any of PRKG1-1, PRKG2
  cGMP = 3',5'-cyclic GMP(1-)
PMID: 7642575, 19587048
Next: step 29

Reaction 29: NS5 is glutathionylated
Dengue NS5 is S-glutathionylated at Cys665, Cys780 and Cys847 (Cys-3156, -3271, -3338 in the polyprotein) (Saisawang et al., 2018). The modification can occur through chemical mechanisms or be driven by enzymes such as glutathione S-transferase π (GSTπ) and glutaredoxin (Grx) (reviewed by Kukulage et al., 2022).
Inputs: p-NS5 (Unknown) [endoplasmic reticulum membrane] + 3 GSSG [cytosol]
Outputs: p-SGltCys-NS5 (Unknown) [endoplasmic reticulum membrane] + 3 GSH [cytosol]
Where:
  GSSG = glutathione disulfide(2-)
  p-SGltCys-NS5 (Unknown): with O-phospho-L-threonine at 2940, L-cysteine glutathione disulfide at 3156, L-cysteine glutathione disulfide at 3271, L-cysteine glutathione disulfide at 3338
  GSH = glutathionate(1-)
PMID: 29470500, 36223700
Next: step 30

Reaction 30: NS5 localizes to nucleus
Dengue virus NS5 protein is found predominantly in the nucleus, although distribution is quite varied at a given time (Tay et al., 2013). NS5 nuclear import may be mediated by importin-beta (Johansson et al., 2001; Rawlinson et al., 2009; Tay & Vasudevan, 2018).
Ivermectin is a macrocyclic drug that is approved against onchocerciasis and other parasitic diseases. It binds the alpha subunit of the importin heterodimer (IMPα/β1) to dissociate it, and to free IMPα to prevent it binding to IMPβ1. This blocks nuclear import, specifically of host and viral proteins that have a classical nuclear localization signal (cNLS) motif (Wagstaff et al., 2012; Tay et al., 2013; Yang et al., 2020; reviewed in Jans & Wagstaff, 2020). In a clinical phase 2/3 trial (N=203) ivermectin accelerated NS1 antigenemia clearance in symptomatic dengue patients (Suputtamongkol et al., 2021). However, clinical efficacy of ivermectin was not observed, with the cited study suggesting that factors including patient population heterogeneity, ivermectin dosage, and the timing of treatment initiation relative to illness onset might have contributed to this finding (Suputtamongkol et al., 2021).
Inputs: p-SGltCys-NS5 (Unknown) [endoplasmic reticulum membrane]
Outputs: p-SGltCys-NS5 (Unknown) [nucleoplasm]
Positive regulators: IMPα/β1 [cytosol]
Inhibited by: Importin alpha:Ivermectin [cytosol]
Where:
  IMPα/β1 = complex of Importin alpha, KPNB1
  Importin alpha = any of KPNA2, KPNA1, KPNA3, KPNA4, KPNA5, KPNA7
  Importin alpha:Ivermectin = complex of Importin alpha, ivermectin
  ivermectin = ivermectin [Guide to Pharmacology:2373]
PMID: 22417684, 23769930, 11257177, 29845531, 33462580, 32135219, 19297323, 32942671
Next: step 31
Leads on, in another pathway, to: NS5 binds PML-3/4; NS5 binds DAXX; NS5 binds RBM10; NS5 binds PAF1C; NS5 interacts with Spliceosome; NS5 binds TJP1

Reaction 31: UBC9 SUMOylates NS5
UBC9 (UBE2I) participates in the covalent attachment of SUMO1 to the DENV-2 (strain PL046-derived) NS5 protein at an unknown lysine residue. Without SUMOylation, NS5 protein is unstable (demonstrated in hamster BHK-21 cells) and, as shown in human cell lines, its functions in viral RNA replication and innate immunity antagonism are disrupted (Su et al., 2016).
Inputs: lysyl-G97-SUMO1 + p-SGltCys-NS5 (Unknown)
Outputs: NS5 (Unknown)
Location: nucleoplasm
Catalyst: SUMO1:C93-UBE2I, SUMO transferase activity (active unit: UBE2I)
Where:
  lysyl-G97-SUMO1: with glycine amide at 97
  NS5 (Unknown): with O-phospho-L-threonine at 2940, L-cysteine glutathione disulfide at 3156, L-cysteine glutathione disulfide at 3271, L-cysteine glutathione disulfide at 3338, sumoylated lysine
  SUMO1:C93-UBE2I = complex of SUMO1-C93-UBE2I, UBE2I-G97-SUMO1
  SUMO1-C93-UBE2I: with S-(glycyl)-L-cysteine (Cys-Gly) at 93
  UBE2I-G97-SUMO1: with S-(glycyl)-L-cysteine (Cys-Gly) at 97
PMID: 26889037
Next: step 32

Reaction 32: NS5 is exported from nucleus
A portion of nucleus-localized Dengue virus (DENV) NS5 protein is exported to cytosolic regions. This export process, demonstrated in monkey (Vero) and human (HEK293T, 293) cells using DENV-2 strains (New Guinea C and Townsville), requires binding to XPO1 (CRM1) through a nuclear export signal (NES) at residues 327-343 (2818-2834 in the polyprotein) of the NS5 protein (Rawlinson et al., 2009). We display subsequent association with the ER membrane.
Inputs: NS5 (Unknown) [nucleoplasm]
Outputs: NS5 (Unknown) [endoplasmic reticulum membrane]
Positive regulators: XPO1 [nucleoplasm]
PMID: 19297323
Leads on, in another pathway, to: NS5 binds UBR4; NS5 binds mTORC1,2; NS5 binds GBF1; NS5 binds HSP90; NS5 binds STAT2; NS5 binds NS3

Reaction 33: NS2B3 cleaves NS4AB
Dengue virus NS2B:NS3 protease cleaves the NS4AB fragment at the NS4A/2K junction, producing NS4A and the 2K-NS4B precursor (prepro-NS4B) (Shiryaev et al., 2007; Kelley et al., 2011). Separation of NS4A from the 2K fragment is required for NS4A localization and its membrane-shaping activity (Miller et al., 2007).
Inputs: NS4AB (Unknown) [endoplasmic reticulum membrane] + H2O [cytosol]
Outputs: NS4A (Unknown) [endoplasmic reticulum membrane] + prepro-NS4B (Unknown) [endoplasmic reticulum membrane]
Catalyst: NS2B3 [cytosol], serine-type endopeptidase activity (EC 3.4.21.-)
PMID: 21810535, 17276984, 17067286
Next: step 34
Leads on, in another pathway, to: Nonstructural proteins form the replication complex; NS4A binds MAVS; NS4A binds AUP1; NS4A binds VIM

Reaction 34: Signalase cleaves prepro-NS4B
A host signalase cleaves 2K-NS4B (prepro-NS4B), producing NS4B and the small 2K peptide (P2K). Evidence for such cleavage by a signalase-like enzyme has been observed in mammalian cells infected with the DENV-2 strain PR159 (Preugschat & Strauss, 1991), and this processing of 2K-NS4B by a host signalase is a recognized step in NS4B maturation (Kelley et al., 2011). NS4B accumulates at or close to the ER or ER-derived membranes (see, e.g., Muñoz-Jordán et al., 2005).
Inputs: H2O [cytosol] + prepro-NS4B (Unknown) [endoplasmic reticulum membrane]
Outputs: NS4B (Unknown) [endoplasmic reticulum membrane] + Peptide 2K (Unknown) [cytosol]
Catalyst: Signal Peptidase [endoplasmic reticulum membrane], serine-type endopeptidase activity (EC 3.4.21.-)
PMID: 21810535, 15956546, 1683727
Next: step 35

Reaction 35: NS4B forms a dimer
DENV-2 virus NS4B protein forms a dimer, as demonstrated in vitro using strains TSV01 and NGC and in various cell lines including human (293T, Huh 7), monkey (Vero), and mosquito (C6/36) cells (Zou et al., 2014).
Inputs: 2 NS4B (Unknown)
Outputs: NS4B dimer
Location: endoplasmic reticulum membrane
Where:
  NS4B dimer = complex of 2 NS4B (Unknown)
PMID: 24390334
Leads on, in another pathway, to: Nonstructural proteins form the replication complex

Reaction 36: NS3 localizes to nucleus
Dengue virus NS3 protein localizes to the nucleus in the early infection phase (8h-12h) (Palacios-Rápalo et al., 2021; Gandhi et al., 2023). The process requires importin-alpha and can be inhibited in vitro and in mice, reducing Dengue infection in mice (Palacios-Rápalo et al., 2023). In a clinical phase 2/3 trial (N=203), ivermectin accelerated NS1 antigenemia clearance in symptomatic dengue patients. However, clinical efficacy of ivermectin was not observed, with the cited study suggesting factors such as patient heterogeneity, timing of drug administration, and dosage as potential reasons for this outcome (Suputtamongkol et al., 2021).
Inputs: K27polyUb-NS3 (Unknown) [endoplasmic reticulum membrane]
Outputs: K27polyUb-NS3 (Unknown) [nucleoplasm]
Positive regulators: IMPα/β1 [cytosol]
Inhibited by: Importin alpha:Ivermectin [cytosol]
PMID: 37534186, 38034354, 33462580, 33682072
Next: step 37

Reaction 37: NS3 localizes to ER membrane
In human Huh7 cells infected with DENV-2 (New Guinea C strain), Dengue NS3 primarily localizes to the ER membrane after the early infection phase, following an initial nuclear presence. NS3 possesses putative nuclear export signals, suggesting that it may be exported from the nucleus by exportin-1 (XPO1, CRM1) (Palacios-Rápalo et al., 2021).
Inputs: K27polyUb-NS3 (Unknown) [nucleoplasm]
Outputs: K27polyUb-NS3 (Unknown) [endoplasmic reticulum membrane]
PMID: 33682072

Reaction 38: NS2B3 localizes to nucleus
The DENV-1 NS2B3 protease complex localizes to the nucleus when overexpressed in human K562 and HEK293 cells; this localization is attributed to Nuclear Localization Signals (NLSs) identified within the complex (Gandhi et al., 2023). We infer the same localization of DENV-2 NS2B3 from these results.
Inputs: NS2B3 [cytosol]
Outputs: NS2B3 [nucleoplasm]
PMID: 37534186

Reaction 39: NS2B3 binds Dengue protease inhibitors
DENV NS2B:NS3 (aka NS2B3) binds several FDA-approved small molecules in vitro, significantly reducing viral loads in the respective model. Eltrombopag is approved for the treatment of thrombocytopenia and binds NS2B3 allosterically in a reversible, non-competitive manner (Zhu et al., 2025). Methylene blue (methylthioninium) is approved for the treatment of methemoglobinemia and binds NS2B3, reducing interaction between NS2B and NS3 (Li et al., 2020). Niclosamide is an approved anthelminthic and binds NS2B3, reducing interaction between NS2B and NS3 (Li et al., 2017a; Moshiri et al., 2020; reviewed in Xu et al., 2020). Temoporfin is EU-approved for the treatment of cancer and binds NS2B3, reducing interaction between NS2B and NS3 (Li et al., 2017a). Nitazoxanide is an approved antiparasitic and antiviral (influenza); it binds NS2B3, reducing interaction between NS2B and NS3 (Li et al., 2017a). Pyrimethamine is approved in combination against parasitic diseases but, due to side-effects, is contraindicated in case of anemia; it inhibits NS2B3 in vitro (Moshiri et al., 2020). Montelukast is approved for the treatment of asthma and inhibits Dengue NS2B3 competitively (Jiang et al., 2022).
Inputs: NS2B3 + Dengue protease inhibitor
Outputs: NS2B3:Dengue protease inhibitor
Location: cytosol
PMID: 33078696, 40447137, 32125140, 33173007, 35339757, 28685770

Reaction 40: NS3 localizes to the mitochondrial matrix
DENV serotype 1 (KX618706) NS3 protein contains a mitochondrial transport signal (MTS) and we inferred the same localization of DENV-2 from these results (Gandikota et al., 2020; Gandhi et al., 2023). DENV-1 NS3 import to the mitochondrial matrix has been demonstrated in human HEK293 cells (Gandhi et al., 2023; Gandikota et al., 2020) and using isolated rat liver mitochondria (Gandikota et al., 2020).
Inputs: K27polyUb-NS3 (Unknown) [endoplasmic reticulum membrane]
Outputs: NS3 (Unknown) {ubiquitinylated lysine} [mitochondrial matrix]
PMID: 37534186, 32581108
Leads on, in another pathway, to: NS3 cleaves GrpEL1

Reaction 41: Ivermectin binds importin
Ivermectin is a macrocyclic drug that is approved against onchocerciasis and other parasitic diseases. It binds the alpha subunit of the importin heterodimer (IMPα/β1). This binding, characterized in vitro using recombinant mouse importins, leads to the dissociation of the IMPα/β1 heterodimer and prevents IMPα from binding to IMPβ1. As a result, ivermectin blocks nuclear import, specifically of host and viral proteins that have a classical nuclear localization signal (cNLS) motif (Yang et al., 2020; reviewed in Jans & Wagstaff, 2020).
Inputs: ivermectin + IMPα/β1
Outputs: Importin alpha:Ivermectin + KPNB1
Location: cytosol
PMID: 32135219, 32942671

Participating genes (52): ACOT2, APOA1, CALR, CANX, DAD1, DDOST, DNAJB11, DNAJC10, DNAJC3, DPM1, DPM2, DPM3, HSPA5, HYOU1, IPO7, KPNA1, KPNA2, KPNA3, KPNA4, KPNA5, KPNA7, KPNB1, MAGT1, NMT1, OST4, OSTC, P4HA1, P4HA2, P4HA3, P4HB, PDIA3, PRKG1, PRKG2, RPN1, RPN2, RPS27A, SCAP, SEC11A, SEC11C, SPCS1, SPCS2, SPCS3, STT3A, STT3B, SUMO1, TMEM258, TUSC3, UBA52, UBB, UBC, UBE2I, XPO1
Dengue virus 2 Thailand/16681/84 genes: Unknown

Pathway: Maturation of DENV proteins
Reactome R-HSA-9918432; GO: protein maturation (GO:0051604)

Parent pathway: Dengue Virus Genome Translation and Replication

Dengue virus (DENV) uses the host to fold and cleave its polyprotein, and mature the resulting fragments. The individual steps are highly conserved in all flaviviruses. The proteins prM, E, and NS1 are glycosylated with complex glycans or high-mannose sugars (reviewed in Yap et al., 2017; Feng et al., 2022). Dengue proteins can undergo further modifications like phosphorylation, sumoylation, ubiquitination, myristoylation or hydroxyprolylation (Aviner et al., 2021; reviewed in Kumar et al., 2020; Boytz & Rolle, 2024). C and NS5 also localize to the nucleus, and NS1 is secreted to extracellular space, where they interact with host factors. NS1, NS2A, NS2B, NS3, NS4A, NS4B, NS5 form the replication complex at foci near the ER membrane which later supports budding of virions into the ER lumen (reviewed in Cleaves, 1985; Roby et al., 2015).
PMID: 25711963, 35436420, 39466723, 33396899, 34408324, 4067585, 28791003